Negative regulation of growth hormone receptor signaling pathway enabled by leap2 Drer
Organism: Danio rerio
Type: Gene Ontology causal activity model

Activities:
1. activity of leap2 [PMID 39347412]
   is causally upstream of or within negative regulation of growth hormone receptor signaling pathway [PMID 39347412]

Gene products: leap2